Reactions and enzymes of one metabolic pathway
- pyruvate synthase (EC 1.2.7.1); 2-oxoacid oxidoreductase (ferredoxin) (EC 1.2.7.11); 3-methyl-2-oxobutanoate dehydrogenase (ferredoxin) (EC 1.2.7.7): pyruvate + CoA + oxidized ferredoxin = acetyl-CoA + CO2 + reduced ferredoxin + 2 H+
   note: natural substrates, generic, protein
   ids: KEGG R01196; MetaCyc PYRUFLAVREDUCT-RXN; BRENDA BR29433
- aspartate transaminase (EC 2.6.1.1) [Homo sapiens GOT1L1, GOT1, GOT2; Mus musculus Got1l1, Got1, Got2; Saccharomyces cerevisiae S288C AAT2, AAT1; Escherichia coli K-12 aspC; Arabidopsis thaliana ASP1, ASP2, ASP3, ASP4, ASP5, PAT; Bacillus subtilis subsp. subtilis str. 168 aspB, yhdR]; alanine-oxo-acid transaminase (EC 2.6.1.12); alanine transaminase (EC 2.6.1.2) [Homo sapiens GPT, GPT2; Mus musculus Gpt, Gpt2; Saccharomyces cerevisiae S288C ALT1; Escherichia coli K-12 alaA, alaC; Arabidopsis thaliana ALAAT1, ALAAT2, GGAT1, GGAT2]; 2-aminoethylphosphonate-pyruvate transaminase (EC 2.6.1.37); 2-aminoadipate transaminase (EC 2.6.1.39) [Homo sapiens AADAT; Mus musculus Aadat; Saccharomyces cerevisiae S288C ARO8]; glycine transaminase (EC 2.6.1.4) [Homo sapiens AADAT; Mus musculus Aadat; Arabidopsis thaliana GGAT1, GGAT2]; branched-chain-amino-acid transaminase (EC 2.6.1.42) [Homo sapiens BCAT1, BCAT2; Mus musculus Bcat1, Bcat2; Saccharomyces cerevisiae S288C BAT1, BAT2; Escherichia coli K-12 ilvE; Arabidopsis thaliana BCAT1, BCAT2, BCAT3, BCAT5, BCAT6; Bacillus subtilis subsp. subtilis str. 168 ilvE, ilvK]; tyrosine transaminase (EC 2.6.1.5) [Homo sapiens TAT; Mus musculus Tat; Arabidopsis thaliana ISS1, TAT]; glutamate-prephenate aminotransferase (EC 2.6.1.79) [Arabidopsis thaliana PAT]: L-alanine + 2-oxoglutarate = pyruvate + L-glutamate
   note: natural substrates
   ids: KEGG R00258; MetaCyc ALANINE-AMINOTRANSFERASE-RXN,RXN-13698; SABIO-RK 763; BRENDA BR47397
Gene names in square brackets are Swiss-Prot proteins with that EC number.

Pathway: L-alanine degradation V (oxidative Stickland reaction) (MetaCyc pathway; reactions matched in BKMS-react)